# adenosine aminohydrolase
KEGG reaction R01560

Equation
Adenosine + H2O <=> Inosine + Ammonia

Compounds
- H2O (C00001, H2O)
- Ammonia (C00014, NH3)
- Adenosine (C00212, C10H13N5O4)
- Inosine (C00294, C10H12N4O5)

Substrate-product pairs
- Adenosine / Inosine (RC00477)

Pathways
- Purine metabolism (map00230)
- Metabolic pathways (map01100)
- Nucleotide metabolism (map01232)

Modules
- Adenine ribonucleotide degradation, AMP => Urate (M00958)

Enzymes
- adenosine deaminase (EC 3.5.4.4)

Orthologs
- adenosine deaminase (add, ADA, K01488): human ADA; E. coli add
- purine-nucleoside/S-methyl-5'-thioadenosine phosphorylase / adenosine deaminase (LACC1, yfiH, K05810): human LACC1; E. coli yfiH
- adenosine deaminase CECR1 (CECR1, ADA2, K19572): human ADA2

Cross-references
- RHEA: 24411
